Curated chemical-gene interactions, Comparative Toxicogenomics Database
Organism: Mus musculus

The compound affects the localization of protein:
- Trp53 (PMID 18813348)

Interactions in context:
- the compound inhibits the reaction [Adenosine Triphosphate results in increased secretion of CCL3 protein] (PMID 26522449)
- the compound analog inhibits the reaction [Adenosine Triphosphate results in increased expression of CTSB protein] (PMID 26522449)
- the compound inhibits the reaction [Adenosine Triphosphate results in increased secretion of CXCL2 protein] (PMID 26522449)
- the compound analog inhibits the reaction [Adenosine Triphosphate results in increased expression of IL6 protein] (PMID 26522449)
- the compound analog inhibits the reaction [Adenosine Triphosphate results in increased phosphorylation of MAPK1 protein] (PMID 26522449)
- the compound analog inhibits the reaction [Adenosine Triphosphate results in increased phosphorylation of MAPK3 protein] (PMID 26522449)
- the compound analog inhibits the reaction [Adenosine Triphosphate results in increased expression of MMP9 protein] (PMID 26522449)
- the compound analog inhibits the reaction [Adenosine Triphosphate affects the localization of NFATC1 protein] (PMID 26522449)
- the compound analog inhibits the reaction [Adenosine Triphosphate results in increased expression of NOS2 protein] (PMID 26522449)
- the compound analog inhibits the reaction [3'-O-(4-benzoyl)benzoyladenosine 5'-triphosphate results in increased expression of P2RX7 protein] (PMID 26522449)
- the compound analog inhibits the reaction [Adenosine Triphosphate results in increased expression of P2RX7 protein] (PMID 26522449)
- the compound analog inhibits the reaction [Adenosine Triphosphate results in decreased secretion of TIMP1 protein] (PMID 26522449)
- the compound analog inhibits the reaction [3'-O-(4-benzoyl)benzoyladenosine 5'-triphosphate results in increased secretion of TNF protein] (PMID 26522449)
- the compound analog inhibits the reaction [Adenosine Triphosphate results in increased secretion of TNF protein] (PMID 26522449)

Effects on cell and tissue processes:
- the compound analog inhibits the reaction [Adenosine Triphosphate results in increased nitric oxide biosynthetic process], in Microglia, Cell Line (PMID 26522449)
- the compound analog inhibits the reaction [Adenosine Triphosphate results in increased prostaglandin biosynthetic process], in Microglia, Cell Line (PMID 26522449)
- the compound analog inhibits the reaction [Adenosine Triphosphate results in increased reactive oxygen species biosynthetic process], in Microglia, Cell Line (PMID 26522449)

Compound: azetidine (MeSH C082735)
